hydroxystrychnine O-methyltransferase
Rhea reaction RHEA:80935

Enzyme classification: EC 2.1.1.397, hydroxystrychnine O-methyltransferase
Equation: 10-hydroxystrychnine + S-adenosyl-L-methionine = beta-colubrine + S-adenosyl-L-homocysteine + H(+)
Left side:
- 10-hydroxystrychnine [10-hydroxystrychnine(1+)]: CHEBI:231754; formula C21H23N2O3, charge 1; SMILES O=C1C[C@@H]2OCC=C3C[NH+]4CC[C@]56c7cc(O)ccc7N1[C@H]5[C@H]2[C@H]3C[C@H]46
- S-adenosyl-L-methionine [S-adenosyl-L-methionine zwitterion]: CHEBI:59789; formula C15H23N6O5S, charge 1; SMILES C[S+](CC[C@H]([NH3+])C(=O)[O-])C[C@H]1O[C@@H](n2cnc3c(N)ncnc32)[C@H](O)[C@@H]1O
Right side:
- beta-colubrine [β-colubrine(1+)]: CHEBI:231755; formula C22H25N2O3, charge 1; SMILES COc1ccc2c(c1)[C@@]13CC[NH+]4CC5=CCO[C@H]6CC(=O)N2[C@H]1[C@H]6[C@H]5C[C@H]43
- S-adenosyl-L-homocysteine [S-adenosyl-L-homocysteine zwitterion]: CHEBI:57856; formula C14H20N6O5S, charge 0; SMILES Nc1ncnc2c1ncn2[C@@H]1O[C@H](CSCC[C@H]([NH3+])C(=O)[O-])[C@@H](O)[C@H]1O
- H(+) [hydron]: CHEBI:15378; formula H, charge 1; SMILES [H+]
Reaction SMILES (left to right): [H][C@@]12N3C(=O)C[C@]4([H])OCC=C5C[NH+]6CC[C@@]1(C1=CC(O)=CC=C13)[C@]6([H])C[C@]5([H])[C@]24[H].C[S+](CC[C@H]([NH3+])C(=O)[O-])C[C@H]1O[C@@H](N2C=NC3=C2N=CN=C3N)[C@H](O)[C@@H]1O>>COC1=CC=C2C(=C1)[C@@]13CC[NH+]4CC5=CCO[C@H]6CC(=O)N2[C@H]1[C@H]6[C@H]5C[C@H]43.NC1=NC=NC2=C1N=CN2[C@@H]1O[C@H](CSCC[C@H]([NH3+])C(=O)[O-])[C@@H](O)[C@H]1O.[H+]
Status: approved, chemically balanced.
Cross-references: MetaCyc RXN-24561; KEGG R13339

Enzymes curated in Swiss-Prot (1 proteins, 1 organisms):
- Strychnos nux-vomica (Poison nut) (Strychnine tree): OMT, Strychnine O-methyltransferase (P0DO86; physiological direction left-to-right; experimental; PMID:35794473)

Literature: PMID:35794473
